diphthine--ammonia ligase
Rhea reaction RHEA:19753

Enzyme classification: EC 6.3.1.14, diphthine--ammonia ligase
Equation: diphthine-[translation elongation factor 2] + NH4(+) + ATP = diphthamide-[translation elongation factor 2] + AMP + diphosphate + H(+)
Left side:
- diphthine-[translation elongation factor 2]: GENERIC:10172; reactive part diphthine residue (CHEBI:82696)
- NH4(+) [ammonium]: CHEBI:28938; formula H4N, charge 1; SMILES [NH4+]
- ATP [ATP(4−)]: CHEBI:30616; formula C10H12N5O13P3, charge -4; SMILES Nc1ncnc2c1ncn2[C@@H]1O[C@H](COP(=O)([O-])OP(=O)([O-])OP(=O)([O-])[O-])[C@@H](O)[C@H]1O
Right side:
- diphthamide-[translation elongation factor 2]: GENERIC:10174; reactive part diphthamide residue (CHEBI:16692)
- AMP [adenosine 5'-monophosphate(2−)]: CHEBI:456215; formula C10H12N5O7P, charge -2; SMILES Nc1ncnc2c1ncn2[C@@H]1O[C@H](COP(=O)([O-])[O-])[C@@H](O)[C@H]1O
- diphosphate [diphosphate(3−)]: CHEBI:33019; formula HO7P2, charge -3; SMILES O=P([O-])([O-])OP(=O)([O-])O
- H(+) [hydron]: CHEBI:15378; formula H, charge 1; SMILES [H+]
Reaction SMILES (left to right): *N[C@@H](CC1=CNC(CC[C@@H](C(=O)[O-])[N+](C)(C)C)=N1)C(*)=O.[H][N+]([H])([H])[H].NC1=NC=NC2=C1N=CN2[C@@H]1O[C@H](COP(=O)([O-])OP(=O)([O-])OP(=O)([O-])[O-])[C@@H](O)[C@H]1O>>*N[C@@H](CC1=CNC(CC[C@@H](C(N)=O)[N+](C)(C)C)=N1)C(*)=O.NC1=NC=NC2=C1N=CN2[C@@H]1O[C@H](COP(=O)([O-])[O-])[C@@H](O)[C@H]1O.O=P([O-])([O-])OP(=O)([O-])O.[H+]
Status: approved, chemically balanced.
Gene Ontology function: GO:0017178 diphthine-ammonia ligase activity
Cross-references: MetaCyc DIPHTINE--AMMONIA-LIGASE-RXN; KEGG R03613

Enzymes curated in Swiss-Prot (7 proteins, 7 organisms):
- Saccharomyces cerevisiae (strain ATCC 204508 / S288c) (Baker's yeast): DPH6, Diphthine--ammonia ligase (Q12429; experimental; PMID:23169644)
- Bos taurus (Bovine): DPH6, Diphthine--ammonia ligase (Q2HJF5)
- Danio rerio (Zebrafish) (Brachydanio rerio): dph6, Diphthine--ammonia ligase (A2RV01)
- Homo sapiens (Human): DPH6, Diphthine--ammonia ligase (Q7L8W6; curator inference; PMID:23169644)
- Mus musculus (Mouse): Dph6, Diphthine--ammonia ligase (Q9CQ28)
- Rattus norvegicus (Rat): Dph6, Diphthine--ammonia ligase (Q5M9F5)
- Schizosaccharomyces pombe (strain 972 / ATCC 24843) (Fission yeast): mug71, Diphthine--ammonia ligase (Q9USQ7)

Literature: PMID:23169644, PMID:3346227
